Purinergic modulation of the immune response to infections
Purinergic modulation of the immune response to infections. Natalia Eberhardt, et al. Purinergic Signal. 2022 Mar;18(1):93-113. PMC8742569, F1

Components of the purinergic signaling pathway. Stimulation of specific surface immune cell receptors that recognize pathogens, antigens, cytokines or chemokines triggers the release of ATP through connexin or pannexin hemichannels. ATP in the extracellular space can stimulate the P2X or P2Y receptors to trigger an inflammatory response. The ecto-apyrase (CD39) catalyzes the hydrolysis of ATP to ADP/AMP, and consecutively, the enzyme 5'-ectonucleotidase (CD73) catalyzes the limiting step of conversion to adenosine (ADO), which is the ligand for P1 receptors promoting anti-inflammatory responses. ADO can be removed by nucleoside transporters, which facilitates its cellular absorption, or by adenosine deaminase (ADA), which converts ADO to inosine
